Pathway figure: Ergothioneine, Ovothiol Biosynthesis, and Distinct Properties of Sulfoxide Synthase EgtBCtha
Paper: PMC7133768
